Equation: 2 glutathione amide + NAD(+) = glutathione amide disulfide + NADH + H(+)
Participants:
- 2 x glutathione amide [glutathione amide zwitterion]: CHEBI:59895; formula C10H18N4O5S, charge 0; SMILES NC(=O)CNC(=O)[C@H](CS)NC(=O)CC[C@H]([NH3+])C(=O)[O-]
- NAD(+) [NAD(1−)]: CHEBI:57540; formula C21H26N7O14P2, charge -1; SMILES NC(=O)c1ccc[n+]([C@@H]2O[C@H](COP(=O)([O-])OP(=O)([O-])OC[C@H]3O[C@@H](n4cnc5c(N)ncnc54)[C@H](O)[C@@H]3O)[C@@H](O)[C@H]2O)c1
- glutathione amide disulfide [glutathione amide disulfide dizwitterion]: CHEBI:59896; formula C20H34N8O10S2, charge 0; SMILES NC(=O)CNC(=O)[C@H](CSSC[C@H](NC(=O)CC[C@H]([NH3+])C(=O)[O-])C(=O)NCC(N)=O)NC(=O)CC[C@H]([NH3+])C(=O)[O-]
- NADH [NADH(2−)]: CHEBI:57945; formula C21H27N7O14P2, charge -2; SMILES NC(=O)C1=CN([C@@H]2O[C@H](COP(=O)([O-])OP(=O)([O-])OC[C@H]3O[C@@H](n4cnc5c(N)ncnc54)[C@H](O)[C@@H]3O)[C@@H](O)[C@H]2O)C=CC1
- H(+) [hydron]: CHEBI:15378; formula H, charge 1; SMILES [H+]
Reaction SMILES (left to right): NC(=O)CNC(=O)[C@H](CS)NC(=O)CC[C@H]([NH3+])C(=O)[O-].NC(=O)CNC(=O)[C@H](CS)NC(=O)CC[C@H]([NH3+])C(=O)[O-].NC(=O)C1=CC=C[N+]([C@@H]2O[C@H](COP(=O)([O-])OP(=O)([O-])OC[C@H]3O[C@@H](N4C=NC5=C4N=CN=C5N)[C@H](O)[C@@H]3O)[C@@H](O)[C@H]2O)=C1>>NC(=O)CNC(=O)[C@H](CSSC[C@H](NC(=O)CC[C@H]([NH3+])C(=O)[O-])C(=O)NCC(N)=O)NC(=O)CC[C@H]([NH3+])C(=O)[O-].NC(=O)C1=CN([C@@H]2O[C@H](COP(=O)([O-])OP(=O)([O-])OC[C@H]3O[C@@H](N4C=NC5=C4N=CN=C5N)[C@H](O)[C@@H]3O)[C@@H](O)[C@H]2O)C=CC1.[H+]
Status: approved, chemically balanced.

Enzymes curated in Swiss-Prot (1 proteins, 1 organisms):
- Marichromatium gracile (Chromatium gracile): garB (D0VWY5; experimental; PMID:11399772)

Literature: PMID:11807270, PMID:11399772

Enzyme classification: EC 1.8.1.16, glutathione amide reductase
Cross-references: MetaCyc RXN-6702; KEGG R09561
Rhea entry RHEA:27433.
